beta-Skytanthine
KEGG compound C09987

[Properties]
- Formula: C11H21N
- Exact mass: 167.1674
- Mol weight: 167.29

[Reactions]
- Geraniol <=> beta-Skytanthine (R08501)

[Pathways]
- Biosynthesis of alkaloids derived from terpenoid and polyketide (map01066)
- Biosynthesis of secondary metabolites (map01110)

[Cross-references]
- CAS: 24282-31-3
- PubChem: 12173
- ChEBI: 10445
- KNApSAcK: C00001982
- J-GLOBAL: J512.460C
